New Insights Into Tissue Culture Plant-Regeneration Mechanisms
New Insights Into Tissue Culture Plant-Regeneration Mechanisms. Yun Long, et al. Front Plant Sci. 2022;13:926752. PMC9280033, F3

Molecular mechanisms of de novo organogenesis in tissue culture. During the process of pluripotent callus formation or de novo root organogenesis (left panel), YUC-mediated auxin acts as a key regulator to activate WOX11/12, ARF7/19 and PLT3/5/7 expression, after which their translated products directly or indirectly promote the expression of genes, including WOX5, PLT1/2, SHR, SCR, and RCH1, to induce pluripotent callus or root apical meristem formation. During the process of de novo shoot organogenesis (right panel), two pathways (WUS-CLV3 and STM-CUC) establish negative-feedback loops and play critical regulatory roles. The WUS-CLV3 pathway is mainly regulated by DNA methylation, histone modification, and hormone signalling. CK activates the expression of type-B ARRs to stimulate WUS expression, whereas type-B ARRs repress YUC-mediated auxin biosynthesis. In the STM-CUC pathway, STM expression is promoted by CUC1 and CUC2, both of which have their expression upregulated by PLT3/5/7, ESR1, ESR2, WIND1, and PIN1. Moreover, WUS and STM interact directly to activate CLV3 expression, suggesting that the two pathways converge and coordinate to control shoot regeneration.
